MNXR113868: RNA-3'-phosphate:RNA ligase (cyclizing, GMP-forming)

Reaction: GMP + diphosphate + H(+) + RNA terminal-2',3'-cyclic-phosphate = GTP + RNA 3'-terminal-phosphate
Mass and charge balanced.
Compounds:
- GMP (MNXM1101285; chebi:58115), C10H12N5O8P, charge -2, SMILES NC1=NC2=C(N=CN2[C@@H]2O[C@H](COP(=O)([O-])[O-])[C@@H](O)[C@H]2O)C(=O)N1
- diphosphate (MNXM11; chebi:33019), HO7P2, charge -3, SMILES [H]OP(=O)([O-])OP(=O)([O-])[O-]
- H(+) (MNXM1; mnx:PROTON), H, charge 1, SMILES [H+]
- RNA terminal-2',3'-cyclic-phosphate (MNXM741546; keggC:C04312), C15H24O18P3*3, charge 0, SMILES [*][C@@H]1O[C@H](CO)[C@@H](OP(=O)(O)OC[C@H]2O[C@@H]([*])[C@H](O)[C@@H]2OP(=O)(O)OC[C@H]2O[C@@H]([*])[C@@H]3OP(=O)(O)O[C@@H]32)[C@H]1O
- GTP (MNXM1103553; chebi:37565), C10H12N5O14P3, charge -4, SMILES NC1=NC2=C(N=CN2[C@@H]2O[C@H](COP(=O)([O-])OP(=O)([O-])OP(=O)([O-])[O-])[C@@H](O)[C@H]2O)C(=O)N1
- RNA 3'-terminal-phosphate (MNXM93895; keggC:C03638), C15H26O19P3*3, charge 0, SMILES [*][C@@H]1O[C@H](COP(=O)(O)O[C@H]2[C@@H](O)[C@H]([*])O[C@@H]2COP(=O)(O)O[C@H]2[C@@H](O)[C@H]([*])O[C@@H]2CO)[C@@H](OP(=O)(O)O)[C@H]1O
EC numbers: 6.5.1.5 (RNA 3'-terminal-phosphate cyclase (GTP))

The same reaction in each source database:
- KEGG R10537 (RNA-3'-phosphate:RNA ligase (cyclizing, GMP-forming)): GTP + RNA 3'-terminal-phosphate <=> GMP + Diphosphate + RNA terminal-2',3'-cyclic-phosphate
